Cdk6: innate immunity interactions
Curated in InnateDB. Organism: Mus musculus.

- Cdk6 physically interacts with Ctnnb1 (physical interaction). coimmunoprecipitation, epithelial cell, mammary gland, PMID 17208333
- MIR107 interacts with Cdk6 (transcriptional regulation; MIR107 rna, Cdk6 rna). enzymatic study, macrophage, bone marrow, PMID 21628465